Curated chemical-gene interactions, Comparative Toxicogenomics Database
Organism: Columbidae

Interactions in context:
- the compound binds to and results in increased activity of HTR1A protein (PMID 9163561)

Compound: 8-Hydroxy-2-(di-n-propylamino)tetralin (MeSH D017371)
